# Ganglioside GM2(NeuGc)(d20:1(4E))

SwissLipids class SLM:000758554.
Synonyms: N-acetyl-beta-D-galactosaminyl-(1->4)-[alpha-N-glycoloylneuraminosyl-(2->3)]-beta-D-galactosyl-(1->4)-beta-D-glucosyl-(1<->1')-ceramide(d20:1(4E))(1-)
Parent class: N-acetyl-beta-D-galactosaminyl-(1->4)-[alpha-N-glycoloylneuraminosyl-(2->3)]-beta-D-galactosyl-(1->4)-beta-D-glucosyl-(11')-ceramide(1-)
Formula: C52H89N3O27R
SMILES: [C@@]1(O[C@H]2[C@H]([C@H](O[C@H]([C@@H]2O)O[C@@H]3[C@H](O[C@@H](OC[C@@H]([C@@H](/C=C/CCCCCCCCCCCCCCC)O)NC(=O)*)[C@@H]([C@H]3O)O)CO)CO)O[C@H]4[C@@H]([C@H]([C@@H](O)[C@H](O4)CO)O)NC(C)=O)(O[C@H]([C@H](NC(=O)CO)[C@H](C1)O)[C@@H]([C@H](O)CO)O)C([O-])=O
ChEBI: CHEBI:142042
Lipid structures in the class: 85